FKBP6 (Homo sapiens): relations recorded in Comparative Toxicogenomics Database

FKBP6 is affected by N(alpha)-methyl-L-tryptophan [PMID 31054353]; benzo[a]pyrene [PMID 22316170]; bisphenol A [PMID 29275510, 31601247]; cisplatin [PMID 27392435]; fulvestrant [PMID 31601247]; levonorgestrel [PMID 19074003]; paracetamol [PMID 26690555]; sodium arsenite [PMID 29301061]; testosterone undecanoate [PMID 19074003]; urethane [PMID 28818685]; valproic acid [PMID 29154799].